Pathway figure: AD is an extremely heterogeneous neurological disorder
Paper: microRNA-Based Biomarkers in Alzheimer’s Disease (AD). Yuhai Zhao, et al. Front Neurosci. 2020;14:585432. PMC7664832, F1

Caption: AD is an extremely heterogeneous neurological disorder. Just as there are multiple factors that have significant potential to contribute to AD type and AD symptomatic and molecular-genetic heterogeneity, the neuropathological pathways and pathway biomarkers encompassing these factors can be intercepted and interrogated to obtain extremely useful diagnostic information which more clearly define the prodrome, onset and course of AD as well as related progressive neurodegenerative disorders. The pervasive and modulatory nature of miRNAs in both brain tissues and multiple biofluid compartments (such as the ECF, CSF, and blood serum) make miRNAs ideal candidates to expand our understanding of the diagnosis of temporal aspects of the AD pathophysiology.
